# SEMA7A
Organism: Homo sapiens
Protein name: Semaphorin-7A

Ligands in cell-cell communication lists:
1. PLXNC1 (Plexin-C1): listed by Baccin 2019 (via LIANA), HPMR (via LIANA); most lists have ligand and receptor the other way round